SynGO synapse annotation of Atp2b3
GO-CAM causal activity model. Organism: Rattus norvegicus.
Rationale: Fig. 3: EM distribution of PMCA3 in the molecular layer. A: Silver-enhanced gold particles lie mainly at the membrane of presynaptic terminals making axospinous synapses; occasional particles are seen within terminals. Uniprot: transmembrane. Experimental description: "Twelve male Sprague-Dawley rats (200 -350 g, Charles River, Raleigh, NC) were used for this study." p. 1128

Annotated activities:
1. activity of Atp2b3 [electron microscopy, immunodetection assay: PMID 17183553]
   occurs in: presynaptic membrane (part of parallel fiber to Purkinje cell synapse) [PMID 17183553]

2. activity of Atp2b3 [electron microscopy, immunodetection assay: PMID 17183553]
   occurs in: presynaptic membrane (part of glutamatergic synapse (part of cerebellum)) [PMID 17183553]

Gene products: Atp2b3